Attachment and Entry

Organism: Homo sapiens
Source: Reactome R-HSA-9678110

Coronavirus replication is initiated by the binding of S protein to the cell surface receptor(s). The S protein is composed of two functional domains, S1 (bulb) which mediates receptor binding and S2 (stalk) which mediates membrane fusion. Specific interaction between S1 and the cognate receptor triggers a drastic conformational change in S2, leading to fusion between the virus envelope and the cellular membrane and release of the viral nucleocapsid into the host cell cytosol. Receptor binding is the major determinant of the host range and tissue tropism for a coronavirus. Some human coronaviruses (HCoVs ) have adopted cell surface enzymes as receptors, angiotensin converting enzyme 2 (ACE2) for SARS-CoV-1 and HCoV NL63. The receptor-bound S protein is activated by cleavage into S1 and S2, mediated by one of two of two host proteases, the endosomal cysteine protease cathepsin L and another trypsin like serine protease. Type II transmembrane serine proteases TMPRSS2 and TMPRSS11D have also been implicated in the activation of S protein of SARS-CoV-1. Host factors may play additional roles in viral entry (not annotated here). Valosin containing protein (VCP) contributes by a poorly understood mechanism to the release of coronavirus from early endosomes. Host factors may also restrict the attachment and entry of HCoV. Some interferon inducible transmembrane proteins (IFITMs) exhibited broad spectrum antiviral functions against various RNA viruses including SARS-CoV-1 while others may facilitate HCoV entry into host cells (Fung & Liu 2019).
References, PMID: 31226023

Part of: SARS-CoV-1 Infection

Steps, following the curated links (steps without a link are placed after those that make their inputs):

Step 1. Spike glycoprotein of SARS coronavirus binds ACE2 on host cell
S3:M:E:encapsidated SARS coronavirus genomic RNA: 7a:O-glycosyl 3a tetramer [extracellular region] + glycosylated-ACE2 [plasma membrane] => S3:M:E:encapsidated SARS coronavirus genomic RNA: 7a:O-glycosyl 3a tetramer:glycosylated-ACE2 [extracellular region]
SARS-CoV-1 spike (S3a) protein, as a component of the S3:M:E:encapsidated SARS coronavirus genomic RNA: 7a:O-glycosyl 3a tetramer complex, binds to glycosylated angiotensin converting enzyme 2 (ACE2) associated with the human host cell plasma membrane. Structural studies of the interaction between human ACE2 protein and the receptor-binding domain of S3a protein have identified key amino acid residues in both proteins responsible for their high-affinity interaction. These residues may be a key factor determining severity (and possibly human-to-human transmission) of SARS-CoV-1 (Li et al. 2003, 2005). The roles of S protein in viral binding to the host cell membrane and fusion of viral and host cell membranes and thus the central role of S protein in determining the host range and tissue tropisms of the virus are reviewed by Belouzard et al. (2012).
Where:
  S3:M:E:encapsidated SARS coronavirus genomic RNA: 7a:O-glycosyl 3a tetramer = complex of S3:M lattice:E protein, 7a:O-glycosyl 3a tetramer, encapsidated SARS coronavirus genomic RNA (plus strand)
  S3:M lattice:E protein = complex of 75 complex N-glycan-PALM-Spike trimer, M lattice, 3 Ub-3xPalmC-E pentamer
  complex N-glycan-PALM-Spike trimer = complex of 3 complex N-glycan-PALM-Spike
  complex N-glycan-PALM-Spike: with palmitoylated-L-cysteine, N-glycosylated residue at 1056, N-glycosylated residue at 1080, N-glycosylated residue at 109, N-glycosylated residue at 1140, N-glycosylated residue at 1155, N-glycosylated residue at 1176, N-glycosylated residue at 118, N-glycosylated residue at 119, N-glycosylated residue at 158, N-glycosylated residue at 227, N-glycosylated residue at 269, N-glycosylated residue at 318, N-glycosylated residue at 330, N-glycosylated residue at 357, N-glycosylated residue at 589, N-glycosylated residue at 699, N-glycosylated residue at 783
  M lattice = complex of 600 N-glycan M {N-glycosylated residue at 4}, 600 M(1-221)
  Ub-3xPalmC-E pentamer = complex of 5 Ub-3xPalmC-E
  Ub-3xPalmC-E: with palmitoylated-L-cysteine at 40, palmitoylated-L-cysteine at 43, palmitoylated-L-cysteine at 44, ubiquitinylated lysine at 63
  7a:O-glycosyl 3a tetramer = complex of 7a, O-glycosyl 3a tetramer
  O-glycosyl 3a tetramer = complex of 4 O-glycosyl 3a
  O-glycosyl 3a: with O-glycosyl-L-threonine
  encapsidated SARS coronavirus genomic RNA (plus strand) = complex of 150 SUMO1-K62-p-S177-N dimer, m7GpppA-capped SARS-CoV-1 genomic RNA (plus strand) (NC_004718.3)
  SUMO1-K62-p-S177-N dimer = complex of 2 SUMO1-K62-ADPr-p-S177-N
  SUMO1-K62-ADPr-p-S177-N: with O-phospho-L-serine at 177, adenosine diphosphoribosyl (ADP-ribosyl) modified residue, sumoylated lysine at 62
  m7GpppA-capped SARS-CoV-1 genomic RNA (plus strand) (NC_004718.3): with 7-methylguanosine 5'-triphosphate(2−) group at 1
  glycosylated-ACE2: with N4-glycosyl-L-asparagine at 53, N4-glycosyl-L-asparagine at 90, N4-glycosyl-L-asparagine at 103, N4-glycosyl-L-asparagine at 322, N4-glycosyl-L-asparagine at 432, N4-glycosyl-L-asparagine at 546
  S3:M:E:encapsidated SARS coronavirus genomic RNA: 7a:O-glycosyl 3a tetramer:glycosylated-ACE2 = complex of S3:M:E:encapsidated SARS coronavirus genomic RNA: 7a:O-glycosyl 3a tetramer, glycosylated-ACE2
References, PMID: 14647384, 22816037, 16166518, 32125455
Follows, from another pathway: Viral release (in Virion Assembly and Release); ACE2 is glycosylated to glycosylated-ACE2 (in Potential therapeutics for SARS)
Followed by: step 2, step 5
Leads on, in another pathway, to: Endocytosis of SARS-CoV-2 Virion (in Attachment and Entry)

Step 2. Endocytosis of SARS-CoV-1 Virion
S3:M:E:encapsidated SARS coronavirus genomic RNA: 7a:O-glycosyl 3a tetramer:glycosylated-ACE2 [extracellular region] => S3:M:E:encapsidated SARS coronavirus genomic RNA: 7a:O-glycosyl 3a tetramer:glycosylated-ACE2 [endocytic vesicle lumen]
SARS-CoV-1 virions attached to the host cell surface via a complex involving viral spike (S) protein and host angiotensin-converting enzyme 2 (ACE2) undergo endocytosis. Studies with pseudoviruses have established that S protein is necessary and sufficient for mediating viral attachment and entry. Inhibition of this SARS-CoV-1 S protein-mediated transduction by two different classes of lysosomotropic agents in multiple cell lines strongly suggests that acidification of endosomes is needed for viral entry (Hofmann et al. 2004; Simmons et al. 2004; Yang et al. 2004). The roles of S protein in viral binding to the host cell membrane and fusion of viral and host cell membranes and thus the central role of S protein in determining the host range and tissue tropisms of the virus are reviewed by Belouzard et al. (2012).
References, PMID: 22816037, 15163706, 15140961, 15010527
Followed by: step 3

Step 3. Cleavage of S protein into S1:S2
S3:M:E:encapsidated SARS coronavirus genomic RNA: 7a:O-glycosyl 3a tetramer:glycosylated-ACE2 [endocytic vesicle lumen] => glycosylated-ACE2 [endocytic vesicle membrane] + S1:S2:M:E:encapsidated SARS coronavirus genomic RNA: 7a:O-glycosyl 3a tetramer [endocytic vesicle lumen]
Catalysed by: Cathepsin L1 [endocytic vesicle lumen], serine-type endopeptidase activity (EC 3.4.21.-)
Inhibited by: CTSL:CTSL inhibitors [endocytic vesicle lumen]
Spike protein S1: attaches the virion to the cell membrane by interacting with host receptor, initiating the infection.
Spike protein S2: Acts as a viral fusion peptide which is unmasked following S2 cleavage occurring upon virus endocytosis.
Spike protein S2: mediates fusion of the virion and cellular membranes by acting as a class I viral fusion protein. Under the current model, the protein has at least three conformational states: pre-fusion native state, pre-hairpin intermediate state, and post-fusion hairpin state. During viral and target cell membrane fusion, the coiled coil regions (heptad repeats) assume a trimer-of-hairpins structure, positioning the fusion peptide in close proximity to the C-terminal region of the ectodomain. The formation of this structure appears to drive apposition and subsequent fusion of viral and target cell membranes.
Within the host cell endocytic vesicle, SARS-CoV-1 Spike (S) protein is cleaved between residues 797 and 798 by cathepsin L1 (CTSL) (Huang et al. 2006). The roles of S protein in viral binding to the host cell membrane and fusion of viral and host cell membranes and thus the central role of S protein in determining the host range and tissue tropisms of the virus are reviewed by Belouzard et al. (2012).
Where:
  S1:S2:M:E:encapsidated SARS coronavirus genomic RNA: 7a:O-glycosyl 3a tetramer = complex of 7a:O-glycosyl 3a tetramer, S1:S2:M lattice:E protein, encapsidated SARS coronavirus genomic RNA (plus strand)
  S1:S2:M lattice:E protein = complex of M lattice, 3 Ub-3xPalmC-E pentamer, 75 complex N-glycan-PALM-Spike S2 fragment trimer, 75 complex N-glycan-PALM-Spike S1 fragment trimer
  complex N-glycan-PALM-Spike S2 fragment trimer = complex of 3 complex N-glycan-PALM-Spike S2 Fragment
  complex N-glycan-PALM-Spike S2 Fragment: with palmitoylated-L-cysteine, N-glycosylated residue at 1056, N-glycosylated residue at 1080, N-glycosylated residue at 109, N-glycosylated residue at 1140, N-glycosylated residue at 1155, N-glycosylated residue at 1176, N-glycosylated residue at 118, N-glycosylated residue at 119, N-glycosylated residue at 158, N-glycosylated residue at 227, N-glycosylated residue at 269, N-glycosylated residue at 318, N-glycosylated residue at 330, N-glycosylated residue at 357, N-glycosylated residue at 589, N-glycosylated residue at 699, N-glycosylated residue at 783
  complex N-glycan-PALM-Spike S1 fragment trimer = complex of 3 complex N-glycan-PALM-Spike S1 Fragment
  complex N-glycan-PALM-Spike S1 Fragment: with palmitoylated-L-cysteine, N-glycosylated residue at 1056, N-glycosylated residue at 1080, N-glycosylated residue at 109, N-glycosylated residue at 1140, N-glycosylated residue at 1155, N-glycosylated residue at 1176, N-glycosylated residue at 118, N-glycosylated residue at 119, N-glycosylated residue at 158, N-glycosylated residue at 227, N-glycosylated residue at 269, N-glycosylated residue at 318, N-glycosylated residue at 330, N-glycosylated residue at 357, N-glycosylated residue at 589, N-glycosylated residue at 699, N-glycosylated residue at 783
  Cathepsin L1 = complex of CTSL(292-333), CTSL(114-288)
  CTSL:CTSL inhibitors = complex of Cathepsin L1, CTSL inhibitors
  CTSL inhibitors = any of teicoplanin, relacatib, rifampicin, clofazimine, isoniazid, aloxistatin
  teicoplanin = teicoplanin A2 [Guide to Pharmacology:10924]
  relacatib = relacatib [Guide to Pharmacology:7862]
  rifampicin = rifampicin(1+) [Guide to Pharmacology:2765]
  clofazimine = clofazimine [Guide to Pharmacology:9184]
  isoniazid = isoniazid [PubChem Compound:3767]
  aloxistatin = aloxistatin [Guide to Pharmacology:10714]
References, PMID: 22816037, 19321428
Followed by: step 6

Step 4. glycosylated-ACE2 binds ACE2 inhibitors
ACE2 inhibitors [extracellular region] + glycosylated-ACE2 [plasma membrane] => glycosylated-ACE2:ACE2 inhibitors [plasma membrane]
The CORDITE database contains aggregated information from published and preprint articles about potential drugs, their targets and their interactions (Martin et al. 2020). Different computational approaches reveal drug candidates that may be repurposed for the Covid-19 pandemic. The data provide by this database should be treated as interesting starting points for approved drug candidates that would require clinical testing to determine their efficacy specifically in Covid-19 patients. Here, potential drug candidates for the human ACE2 receptor are described.
Fan et al. constructed a pangolin coronavirus model to screen 2406 approved drugs for their ability to inhibit cytopathic effects and thereby identify candidates for treating Covid-19 infection (Fan et al. 2020). Three drugs, cepharanthine, selamectin and mefloquine hydrochloride, exhibited complete inhibition of cytopathic effects in cell culture. Selamectin is excluded from inclusion here as it is a vetinary drug not approved for human use.
Using Human Pluripotent Stem Cell-derived Colonic Organoids (hPSC-COs) and humanized mouse models, Duan et al. 2020 screened 1280 FDA-approved drugs, which uncovered mycophenolic acid and quinacrine dihydrochloride as promising candidates for SARS-CoV-2 entry inhibition, with greater efficacy than drugs currently being investigated for therapeutic use in COVID-19 (preprint https://www.biorxiv.org/content/10.1101/2020.05.02.073320v1.full).
Molecular dynamic simulations of SARS-CoV-2 spike protein and human ACE2 receptor complexes with stilbenoid analogues potentially having activities against these targets revealed resveratrol to have good affinity for the spike:ACE2 complex. Resveratrol could be a promising anti-COVID-19 drug candidate acting through disruption of the spike protein (Wahedi et al. 2020).
Using a virtual screen of the main targets involved in Covid-19 infection with 7922 FDA-approved drugs, Durdagi et al. 2020 ranked compounds based on their docking scores. Promising ACE2 receptor-binding domain inhibitors included denopamine and rotigaptide amongst the top 5 hits. These compounds could be clinically tested to check whether they may be considered to be use for the treatment of COVID-19 patients (preprint https://chemrxiv.org/articles/preprint/Screening_of_Clinically_Approved_and_Investigation_Drugs_as_Potential_Inhibitors_of_COVID-19_Main_Protease_A_Virtual_Drug_Repurposing_Study/12032712).
Using an in-silico structure-based virtual screening approach, Choudhary et al. 2020 found the FDA-approved drug eptifibatide acetate bound to the virus binding motifs of the ACE2 receptor (preprint https://chemrxiv.org/articles/preprint/Identification_of_SARS-CoV-2_Cell_Entry_Inhibitors_by_Drug_Repurposing_Using_in_Silico_Structure-Based_Virtual_Screening_Approach/12005988).
Redka et al. 2020 utilised a deep learning drug design platform to interrogate the polypharmacological profiles of FDA-approved small molecule drugs or going through clinical trials, with the goal of identifying molecules predicted to modulate targets relevant for COVID-19 treatment. Top drug hits predicted to bind to the ACE2 receptor included a number of broad-spectrum antibiotics such as latamoxef, cefazolin, cefoxitin, enoxacin and pheneticillin, amongst others. This study may identify and prioritise candidates for testing in Covid-19 patients (preprint https://chemrxiv.org/articles/preprint/PolypharmDB_a_Deep_Learning-Based_Resource_Quickly_Identifies_Repurposed_Drug_Candidates_for_COVID-19/12071271)
In a study mining electronic health records, usage of diphenhydramine, hydroxyzine and azelastine was associated with reduced incidence of SARS-CoV-2 positivity in subjects greater than age 61 (Reznikov et al, 2020). Generally lower COVID19 incidence in people taking antihistamines was seen in a large observational study (Vila-Córcoles et al, 2020). Subsequently it was found that several H1 receptor antagonists are potent ACE2 inhibitors and potential COVID19 therapeutics: hydroxyzine (Reznikov et al, 2020) azelastine (Reznikov et al, 2020; Ge et al, 2021a), doxepin (Ge et al, 2021b), loratadine and desloratadine (Hou et al, 2021).
.
Where:
  ACE2 inhibitors = any of cepharanthine, mefloquine, resveratrol, eptifibatide, latamoxef, cefazolin, cefoxitin, bacampicillin, pheneticillin, ticarcillin, cefuroxime, mezlocillin, meropenem, ERL-080, quinacrine, denopamine, rotigaptide, azelastine, desloratadine, doxepin, loratadine, hydroxyzine
  cepharanthine = cepharanthine [PubChem Compound:10206]
  mefloquine = mefloquine [Guide to Pharmacology:4252]
  resveratrol = resveratrol [Guide to Pharmacology:8741]
  eptifibatide = eptifibatide [Guide to Pharmacology:6585]
  latamoxef = latamoxef [PubChem Compound:47499]
  cefazolin = cefazolin [Guide to Pharmacology:10935]
  cefoxitin = cefoxitin [Guide to Pharmacology:10937]
  bacampicillin = bacampicillin [PubChem Compound:441397]
  pheneticillin = pheneticillin [PubChem Compound:272833]
  ticarcillin = ticarcillin [Guide to Pharmacology:10928]
  cefuroxime = cefuroxime [Guide to Pharmacology:10900]
  mezlocillin = [PubChem Compound:656511]
  meropenem = meropenem [Guide to Pharmacology:10829]
  ERL-080 = mycophenolic acid [Guide to Pharmacology:6832]
  quinacrine = mepacrine [Guide to Pharmacology:10172]
  denopamine = denopamine [Guide to Pharmacology:534]
  rotigaptide = rotigaptide [Guide to Pharmacology:9214]
  azelastine = azelastine [Guide to Pharmacology:7121]
  desloratadine = desloratadine [Guide to Pharmacology:7157]
  doxepin = doxepin [Guide to Pharmacology:1225]
  loratadine = loratadine [Guide to Pharmacology:7216]
  hydroxyzine = hydroxyzine [Guide to Pharmacology:7199]
  glycosylated-ACE2:ACE2 inhibitors = complex of ACE2 inhibitors, glycosylated-ACE2
References, PMID: 33609497, 33303459, 32619700, 34052578, 33309272, 33497607, 32345140, 32149769

Step 5. TMPRSS2 Mediated SARS-CoV-1 Spike Protein Cleavage and Endocytosis
S3:M:E:encapsidated SARS coronavirus genomic RNA: 7a:O-glycosyl 3a tetramer:glycosylated-ACE2 [extracellular region] => S1:S2:M:E:encapsidated SARS coronavirus genomic RNA: 7a:O-glycosyl 3a tetramer [endocytic vesicle lumen] + ACE2 [endocytic vesicle membrane]
Catalysed by: TMPRSS2 [plasma membrane], serine-type endopeptidase activity (EC 3.4.21.-)
Inhibited by: TMPRSS2:TMPRSS2 inhibitors [plasma membrane]
Transmembrane protease serine 2 (TMPRSS2), associated with the plasma membrane of the host cell, mediates the hydrolytic cleavage of SARS-CoV-1 Spike (S) protein component of the viral membrane-associate S3:M:E:encapsidated SARS coronavirus genomic RNA: 7a:O-glycosyl 3a tetramer complex associated with ACE2 (Matsuyama et al. 2010; Glowacka et al. 2011; Shulla et al. 2011).
Where:
  TMPRSS2:TMPRSS2 inhibitors = complex of TMPRSS2, TMPRSS2 inhibitors
  TMPRSS2 inhibitors = any of camostat, FUT-175, otamixaban, I-432
  camostat = camostat [Guide to Pharmacology:6432]
  FUT-175 = nafamostat [Guide to Pharmacology:4262]
  otamixaban = otamixaban [Guide to Pharmacology:10732]
  I-432 = I-432 [Guide to Pharmacology:10733]
References, PMID: 21068237, 20926566, 21325420
Followed by: step 6

Step 6. Fusion and Release of SARS-CoV-1 Nucleocapsid
S1:S2:M:E:encapsidated SARS coronavirus genomic RNA: 7a:O-glycosyl 3a tetramer [endocytic vesicle lumen] => S1:S2:M:E: 7a:O-glycosyl 3a tetramer [endocytic vesicle membrane] + encapsidated SARS coronavirus genomic RNA (plus strand) [cytosol]
Activators (+): VCP [cytosol]
The SARS-CoV-1 nucleocapsid is released from the host cell endosome into the cytosol. Molecular details of this step are not well worked out. Studies of the infection of the human cultured cells with HCoV-229E coronavirus established a requirement for VCP (transitional endoplasmic reticulum ATPase) protein function for release to occur (Wong et al. 2015). A similar requirement for VCP involvement in SARS-CoV-1 nucleocapsid release is inferred here.
Where:
  S1:S2:M:E: 7a:O-glycosyl 3a tetramer = complex of 7a:O-glycosyl 3a tetramer, S1:S2:M lattice:E protein
References, PMID: 26311884
Followed by: step 7

Step 7. Uncoating of SARS-CoV-1 Genome
encapsidated SARS coronavirus genomic RNA (plus strand) => 150 SUMO1-K62-p-S177-N dimer + m7GpppA-capped SARS-CoV-1 genomic RNA (plus strand) (NC_004718.3)
Location: cytosol
The viral nucleocapsid complex, released into the host cell cytosol, dissociates to release the viral RNA genome (Fung & Liu 2019).
References, PMID: 31226023
Leads on, in another pathway, to: Replication transcription complex binds SARS-CoV-1 genomic RNA (in Replication of the SARS-CoV-1 genome)

Step 8. CQ, HCQ diffuses from cytosol to endocytic vesicle lumen
CQ, HCQ [cytosol] => CQ, HCQ [endocytic vesicle lumen]
Unprotonated chloroquine (CQ) and hydroxychloroquine (HCQ) can both diffuse freely and rapidly across the membranes of cells and organelles (Chinappi et al. 2010).
Where:
  CQ, HCQ = any of HCQ, CQ
  HCQ = hydroxychloroquine [Guide to Pharmacology:7198]
  CQ = chloroquine [Guide to Pharmacology:5535]
References, PMID: 21124966
Followed by: step 9

Step 9. CQ, HCQ are protonated to CQ2+, HCQ2+
CQ, HCQ + 2 H+ => CQ2+, HCQ2+
Location: endocytic vesicle lumen
Chloroquine (CQ) and hydroxychloroquine (HCQ) are diprotic weak bases that can exist in both protonated and unprotonated forms. Unprotonated CQ or HCQ can diffuse freely and rapidly across the membranes of cells and organelles to acidic cytoplasmic vesicles (late endosomes and lysosomes). Agents that have this ability are known as lysosomotropic agents. Once protonated, CQ2+ or HCQ2+ are trapped in the acidic lumen of these vesicles. This leads to an irreversible accumulation of CQ or HCQ in acidic vesicles to concentrations as much as 100 fold over cytosolic ones and to an elevation of vesicle pH due to trapping of H+ ions by CQ or HCQ. Thus, CQ analogues interfere with endosomal and lysosomal acidification, which in turn inhibits proteolysis, chemotaxis, phagocytosis and antigen presentation. As a result, cells are not able to proceed with endocytosis, exosome release and phagolysosomal fusion in an orderly manner (Foley & Tilley 1998, Yang & Shen 2020). In vitro, these endosomal acidification fusion inhibitors block cellular infection by a clinical isolate of SARS-CoV-2 (Wang et al. 2020, Hu et al. 2020).
Where:
  CQ2+, HCQ2+ = any of CQ2+, HCQ2+
  CQ2+ = Chloroquine(2+) [COMPOUND:24848403]
  HCQ2+ = Hydroxychloroquine(2+) [COMPOUND:78435478]
References, PMID: 16115318, 28596841, 32226290, 25693996, 9719345, 32145363

Step 10. CTSL bind CTSL inhibitors
Cathepsin L1 + CTSL inhibitors => CTSL:CTSL inhibitors
Location: endocytic vesicle lumen
Lysosomes play critical roles in human biology receiving, trafficking, processing, and degrading biological molecules from cellular processes such as endocytosis, phagocytosis, autophagy and secretion. Lysosomes house around sixty proteolytic enzymes, among them cathepsins. Cathepsins are involved in many processes involving cell death, protein degradation, post-translational modifications of proteins, extracellular matrix (ECM) remodeling, autophagy, and immune signaling. The early stages of the viral life cycle involve the cleavage of the viral spike protein by cathepsin L (CTSL) in late endosomes, facilitating viral RNA release to continue viral replication. Teicoplanin, a glycopeptide antibiotic used to treat Gram-positive bacterial infection, especially in Staphylococcal infections, was shown to have efficacy in vitro against Ebola Virus, MERS and SARS-CoV-1 (Zhou et al. 2016).
Teicoplanin is thought to inhibit the low pH cleavage of the viral spike protein by CTSL in late endosomes thereby preventing the release of genomic viral RNA and the continuation of virus replication cycle (Baron et al. 2020). The target sequence that serve as the cleavage site for CTSL is conserved in the SARS-CoV-2 spike protein (Zhou et al. 2020 [preprint]). Further investigation is required to determine the therapeutic potential of teicoplanin in COVID-19 patients.
Relacatib is an investigational drug trialed for the treatment of osteoporosis (Duong et al. 2016). It is a potent CTSK inhibitor but also shows activity against CTSL (Kumar et al. 2007) so could potentially be investigated for Covid-19 patients. The antileprotic drug clofazimine and the antituberculous drugs rifampicin and isoniazid have been shown to inhibit cathepsins B, H and L from purified goat and bovine brains (Kamboj et al. 2003).
References, PMID: 16962401, 26953343, 23105391, 32179150, 33774649, 26335104

Step 11. TMPRSS2 binds TMPRSS2 inhibitors
TMPRSS2 inhibitors [extracellular region] + TMPRSS2 [plasma membrane] => TMPRSS2:TMPRSS2 inhibitors [plasma membrane]
Entry of influenza, parainfluenza and coronaviruses into airway epithelial cells requires binding of a viral spike protein to a host cell receptor, followed by cleavage and activation of the viral spike protein mediated by the host cell. Without this cleavage, fusion of the viral and host cell membranes is blocked. The primary receptor for the human SARS-CoV-1 virus is angiotensin converting enzyme 2 (ACE2) (Li et al. 2003). The resultant complex is cleaved by the protease transmembrane protease serine 2 (TMPRSS2) (Shulla et al. 2011, Heurich et al. 2014). Therefore, active site inhibitors of these airway proteases could have broad therapeutic applicability against multiple respiratory viruses (Laporte & Naesens 2017). The approved drug camostat is a protease inhibitor that may block SARS-CoV-2 entry into cells by inhibiting the actions of TMPRSS2 (Kawase et al. 2012, Hoffmann et al. 2020). Nafamostat, another serine protease inhibitor, was found to be a potent inhibitor of S-mediated membrane fusion and blocked MERS-CoV infection in vitro (Yamamoto et al. 2016).
Otamixaban (FXV673), an anticoagulant, is a potent and selective direct inhibitor of coagulation factor Xa. Virtual docking studies suggest that otamixaban may bind to the serine protease TMPRSS2 (Rensi et al. 2020, preprint). Inhibition of TMPRSS2 is being examined for antiviral activity but its inhibitory potential and/or antiviral activity have not yet been determined so it is annotated here as a candidate drug. I-432 is another inhibitor of TMPRSS2 under investigation for anti viral potential (Pászti-Gere et al. 2016).
References, PMID: 21068237, 14647384, 28414992, 27550352, 22496216, 27277342, 32142651, 24227843

Participating genes (4): ACE2, CTSL, TMPRSS2, VCP
Severe acute respiratory syndrome-related coronavirus genes: 3a, 7a, E, M, N, NC_004718.3, S